3,3-dimethylallyl pyrophosphate
Homo sapiens, Comparative Toxicogenomics Database, MeSH C043060

3,3-dimethylallyl pyrophosphate results in increased expression of protein:
- IL12RB1, TNFRSF1B (PMID 12932289)

3,3-dimethylallyl pyrophosphate results in decreased activity of protein:
- MVK (PMID 9392419)

Interactions in context:
- 3,3-dimethylallyl pyrophosphate inhibits the reaction [MVK protein results in increased hydrolysis of Adenosine Triphosphate] (PMID 9392419)
- 3,3-dimethylallyl pyrophosphate inhibits the reaction [MVK protein results in increased phosphorylation of Mevalonic Acid] (PMID 9392419)
